3-deoxy-D-manno-octulosonate biosynthesis in Xanthomonas euvesicatoria pv. vesicatoria (strain 85-10) (Xanthomonas campestris pv. vesicatoria)

Class: Carbohydrate biosynthesis

Sub-pathway: 3-deoxy-D-manno-octulosonate from D-ribulose 5-phosphate
Step 2 of 3: 2-dehydro-3-deoxyphosphooctonate aldolase, gene kdsA (XCV1750), UniProt Q3BUT2, EC 2.5.1.55
  D-arabinose 5-phosphate + phosphoenolpyruvate + H2O = 3-deoxy-alpha-D-manno-2-octulosonate-8-phosphate + phosphate [RHEA:14053]
  Location: Cytoplasm
  Evidence for the pathway: by sequence model
